Class: ligand-gated ion channel

Ligands:
1. Endogenous: ATP (agonist; pEC50 6.0; rat; PMID 12213051)
2. Approved drug: suramin (antagonist; pIC50 5.4; rat; PMID 12213051)

Target: P2X5
Family: P2X receptors
Genes: human P2RX5; mouse P2rx5; rat P2rx5